Organism: Homo sapiens

Subunits:
Cyclin-T1 (CCNT1, UniProt O60563). Regulatory subunit of the cyclin-dependent kinase pair (CDK9/cyclin-T1) complex, also called positive transcription elongation factor B (P-TEFb), which is proposed to facilitate the transition from abortive to productive elongation by phosphorylating the CTD (carboxy-terminal domain) of the large subunit of RNA polymerase II (RNA Pol II). In case of HIV or SIV infections, binds to the transactivation domain of the viral nuclear transcriptional activator, Tat, thereby increasing Tat's affinity for the transactivating response RNA element (TAR RNA). Serves as an essential cofactor for Tat, by promoting RNA Pol II activation, allowing transcription of viral genes.
Cell division protein kinase 9 (CDK9, UniProt P50750), EC 2.7.11.22; 2.7.11.23. Member of the cyclin-dependent kinase pair (CDK9/cyclin- T) complex, also called positive transcription elongation factor b (P-TEFb), which facilitates the transition from abortive to production elongation by phosphorylating the CTD (C-terminal domain) of the large subunit of RNA polymerase II (RNAP II), SUPT5H and RDBP. The CDK9/cyclin-K complex has also a kinase activity toward CTD of RNAP II and can substitute for P-TEFb in vitro
S-phase kinase-associated protein 2 (SKP2, UniProt Q13309). Substrate recognition component of a SCF (SKP1-CUL1-F-box protein) E3 ubiquitin-protein ligase complex which mediates the ubiquitination and subsequent proteasomal degradation of target proteins involved in cell cycle progression, signal transduction and transcription. Specifically recognizes phosphorylated CDKN1B/p27kip and is involved in regulation of G1/S transition. Degradation of CDKN1B/p27kip also requires CKS1. Recognizes target proteins ORC1, CDT1, RBL2, KMT2A/MLL1, CDK9, RAG2, FOXO1, UBP43, and probably MYC, TOB1 and TAL1. Degradation of TAL1 also requires STUB1. Recognizes CDKN1A in association with CCNE1 or CCNE2 and CDK2. Promotes ubiquitination and destruction of CDH1 in a CK1-Dependent Manner, thereby regulating cell migration.

Enzyme or complex: P-TEFb-SKP2 complex